Organism: Homo sapiens

Regulation collected from pathway and interaction resources:
AURKA (Aurora kinase A) activates [this gene product] [PhosphoPoint, PhosphoSite, REACH, RLIMS-P, SIGNOR, Sparser, iPTMnet; PMID 15637052, 17540176, 19901077, 30995277, 34480001, 20696399, 20940393, 21170262, 21822277, 23830877, 24222664, 25987188, 29047224, 30070631, 34359657]
RALGDS (Ral guanine nucleotide dissociation stimulator) activates [this gene product] [CA1, Cui2007, KEGG, KEGG-MEDICUS, SPIKE, Wang; PMID 8094051, 20478380]
MYC (Myc proto-oncogene protein) activates [this gene product] [SPIKE; PMID 17093053]
PPP2CB (Serine/threonine-protein phosphatase 2A catalytic subunit beta isoform) inhibits [this gene product] [SIGNOR; PMID 17540176]
PPP2R1B (Serine/threonine-protein phosphatase 2A 65 kDa regulatory subunit A beta isoform) acts on [this gene product] [HPRD, HPRD-phos; PMID 17540176]
RALGAPA1+RALGAPB complex inhibits [this gene product] [SIGNOR; PMID 21148297]
RALGAPA2+RALGAPB complex inhibits [this gene product] [SIGNOR; PMID 21148297]
RGL2 (Ral guanine nucleotide dissociation stimulator-like 2) activates [this gene product] [InnateDB, KEGG; PMID 8939933]
Signalling regulators without a cited paper, each inhibits [this gene product]: RALGAPA1 [KEGG]
Signalling regulators without a cited paper, each activates [this gene product]: RGL1 [KEGG]
AR (Androgen receptor) regulates transcription of [this gene product] [HTRIdb; PMID 20610535]
ZNF263 (Zinc finger protein 263) regulates transcription of [this gene product] [ENCODE-proximal, HOCOMOCO, JASPAR, PAZAR, DoRothEA confidence C; PMID 19887448]
hsa-miR-140 targets the mRNA of [this gene product] [miRTarBase; PMID 24063364, 26175215]
hsa-miR-181a-2-3p targets the mRNA of [this gene product] [ncRDeathDB; PMID 22442671]
hsa-miR-181a-5p targets the mRNA of [this gene product] [miRTarBase, ncRDeathDB; PMID 22442671]
hsa-miR-213;hsa-miR-181a* targets the mRNA of [this gene product] [ncRDeathDB; PMID 22442671]
Dephosphorylation at Ser183 by PPP2CB [SIGNOR; PMID 17540176]; PPP2R1B [HPRD; PMID 17540176]
Phosphorylation at Ser183 by PPP2CB [SIGNOR; PMID 17540176]
Dephosphorylation at Ser194 by PPP2CB [SIGNOR; PMID 17540176]; PPP2R1B [HPRD; PMID 17540176]
Phosphorylation at Ser194 by AURKA [KEA, PhosphoSite, REACH, RLIMS-P, SIGNOR, Sparser; PMID 15637052, 19901077, 20696399, 20940393, 21170262, 21822277, 23830877, 24222664, 25987188, 29047224, 30070631, 30995277, 34359657]; PPP2CB [SIGNOR; PMID 17540176]
Binding partners, no direction known: ARF1 [HINT, HPRD; PMID 12509462, 9688545]; CALM1 [HPRD, Lit-BM-17; PMID 9188503, 12034722, 15817490]; CALM3 [HINT, Lit-BM-17, SPIKE; PMID 12034722, 15817490, 35271311, 9188503]; EXOC5 [HPRD, SPIKE; PMID 11406615, 16713569]; EXOC8 [HINT, HPRD; PMID 11406615, 14525976]; HRAS [DOMINO, HINT, SPIKE; PMID 19222999, 11786539]; PLCD1 [HPRD, Lit-BM-17; PMID 15817490]; SMAD4 [HPRD, SPIKE; PMID 15231748]

Intercellular roles and location: intracellular, plasma membrane, receptor
NetPath pathways: Epidermal growth factor receptor (EGFR)

Target: RALA
Identifier: P11233
Protein name: Ras-related protein Ral-A